Pathway: L-methionine biosynthesis via salvage pathway
Organism: Trichlorobacter lovleyi (strain ATCC BAA-1151 / DSM 17278 / SZ) (Geobacter lovleyi)

Class: Amino-acid biosynthesis

Sub-pathway: L-methionine from S-methyl-5-thio-alpha-D-ribose 1-phosphate
Step 1 of 6: Methylthioribose-1-phosphate isomerase, gene mtnA (Glov_3596), UniProt B3E3M5, EC 5.3.1.23
  5-(methylsulfanyl)-alpha-D-ribose 1-phosphate = 5-(methylsulfanyl)-D-ribulose 1-phosphate [RHEA:19989]
  Evidence for the pathway: by sequence model
